Class: catalytic receptor

Ligands:
- Approved drug: palifermin (agonist; human)
- Approved drug: erdafitinib (inhibitor, inhibition, non-selective; pIC50 8.6; human)
- Approved drug: futibatinib (inhibitor, inhibition; pIC50 9.0; human)
- Approved drug: infigratinib (inhibitor, inhibition; pIC50 8.9; human; PMID 21936542)
- Approved drug: lirafugratinib (inhibitor, inhibition; pIC50 7.0; human)
- Approved drug: nintedanib (inhibitor, inhibition; pIC50 7.4; human; PMID 18559524)
- Approved drug: pemigatinib (inhibitor, inhibition; pIC50 7.0; human)
- Approved drug: tasurgratinib (inhibitor, inhibition; pIC50 8.4; human)
- alofanib (allosteric modulator, inhibition; pIC50 8.0; human; PMID 27136102)
- bemarituzumab (antibody, binding; pKd 9.2; human; PMID 32965540)
- BLU-9931 (inhibitor, inhibition; pIC50 6.3; human; PMID 25776529)
- LY2874455 (inhibitor, inhibition, family selective; pIC50 8.6; human; PMID 21900693)
- MK-2461 (inhibitor, inhibition; pIC50 7.4; human; PMID 20145145)
- PRN1371 (inhibitor, inhibition; pIC50 8.9; human; PMID 28665128)
- TYRA-200 (inhibitor, inhibition; pKd 7.0-10.0; human)
- compound 29 [PMID: 36356320] (inhibitor, inhibition, selective; pIC50 9.0; human; PMID 36356320)
- compound 7 [Nguyen et al., 2023] (inhibitor, inhibition; pIC50 8.3; human)
- dabogratinib (inhibitor, inhibition; pIC50 6.8; human; PMID 39258897)
- derazantinib (inhibitor, inhibition, non-selective; pIC50 8.7; human; PMID 27627808)
- fanregratinib (inhibitor, inhibition; pIC50 8.2; human)
- fexagratinib (inhibitor, inhibition; pIC50 8.3; human)
- lavengratinib (inhibitor, inhibition; pIC50 7.3-8.0; human)
- resigratinib (inhibitor, inhibition; pIC50 7.0; human)
- segigratinib (inhibitor, inhibition; pIC50 8.9; human; PMID 31438996)
- vepugratinib (inhibitor, inhibition; pIC50 7.0; human)
- zoligratinib (inhibitor, inhibition; pIC50 8.1; human; PMID 25169980)

Rank order of potency: FGF-10|FGF-1 > FGF-4, FGF-7, FGF-9 > FGF-2, FGF-6 (Human)

Target: fibroblast growth factor receptor 2
Family: Type V RTKs: FGF (fibroblast growth factor) receptor family
Genes: human FGFR2; mouse Fgfr2; rat Fgfr2